Sphingolipid metabolic pathway
Sphingosine Kinase Regulates Microtubule Dynamics and Organelle Positioning Necessary for Proper G1/S Cell Cycle Transition in Trypanosoma brucei. Deborah A. Pasternack, et al. mBio. 2015 Sep-Oct;6(5):e01291-15. PMC4611037, FIG 1

Sphingolipid metabolic pathway. The de novo biogenesis of sphingolipids begins with the condensation of serine and palmitoyl CoA by SPT. Bioactive sphingolipids (heavily outlined boxes), generated de novo or via breakdown of sphingomyelin, function as potent regulators of cellular proliferation and survival. Ceramide and sphingosine promote cell cycle arrest and apoptosis, while S1P, produced by phosphorylation of sphingosine by sphingosine kinase, promotes cell proliferation and survival. Sphingosine phosphate lyase catalyzes the irreversible cleavage of S1P to phosphoethanolamine, facilitating movement of bioactive sphingolipids into the ethanolamine biosynthesis pathway. Sphingosine may also be converted to dihydroceramide and then to ceramide, through the actions of dihydroceramide synthase and desaturase, respectively. Enzymes are italicized in this figure.
